# ITGA2B-ITGB3-FN1-TGM2 complex

Organism: Homo sapiens

## Subunits
Fibronectin (FN1, UniProt P02751). Anastellin binds fibronectin and induces fibril formation. This fibronectin polymer, named superfibronectin, exhibits enhanced adhesive properties. Both anastellin and superfibronectin inhibit tumor growth, angiogenesis and metastasis. Anastellin activates p38 MAPK and inhibits lysophospholipid signaling
Integrin alpha-IIb (ITGA2B, UniProt P08514). Integrin alpha-IIb/beta-3 is a receptor for fibronectin, fibrinogen, plasminogen, prothrombin, thrombospondin and vitronectin. It recognizes the sequence R-G-D in a wide array of ligands. It recognizes the sequence H-H-L-G-G-G-A-K-Q-A-G-D-V in fibrinogen gamma chain. Following activation integrin alpha- IIb/beta-3 brings about platelet/platelet interaction through binding of soluble fibrinogen. This step leads to rapid platelet aggregation which physically plugs ruptured endothelial cell surface
Integrin beta-3 (ITGB3, UniProt P05106)
Protein-glutamine gamma-glutamyltransferase 2 (TGM2, UniProt P21980), EC 2.3.2.13. Catalyzes the cross-linking of proteins and the conjugation of polyamines to proteins.